ER degradation enhancer, mannosidase alpha-like 1
KEGG ortholog K10084
Symbol: EDEM1

[Pathways]
* Protein processing in endoplasmic reticulum (map04141)

[Functional classification]
* KEGG Orthology (KO) > Brite Hierarchies > Protein families: signaling and cellular processes > Lectins
* Lectins > M-type lectins

[Genes in model organisms]
* Homo sapiens (human): EDEM1
* Mus musculus (house mouse): Edem1
* Caenorhabditis elegans (nematode): C47E12.3
* Arabidopsis thaliana (thale cress): AT1G27520
* Rattus norvegicus (rat): Edem1
* Danio rerio (zebrafish): edem1
* Schizosaccharomyces pombe (fission yeast): mnl1
* Oryza sativa japonica (Japanese rice): 4330685

[References]
* Cormier JH et al. EDEM1 recognition and delivery of misfolded proteins to the SEL1L-containing ERAD complex. Mol Cell 34:627-33 (2009) doi:10.1016/j.molcel.2009.05.018
